MetaCyc pathway: L-ascorbate biosynthesis VI (engineered pathway)

11 reactions in ModelSEED biochemistry, ordered through shared intermediates.

1. rxn19778 | membrane-bound glucose dehydrogenase | beta-D-Glucose + Ubiquinones <=> Gluconolactone + Ubiquinols | EC 1.1.5.2
2. rxn01107 | D-Glucono-1,5-lactone lactonohydrolase | H2O + Gluconolactone => H+ + GLCN | EC 3.1.1.17; dG'0 -8.0 +/- 1.7 kcal/mol (dGPredictor)
3. rxn19795 | gluconate 2-dehydrogenase (acceptor) | GLCN + Acceptor <=> 2-Dehydro-D-gluconate + Donor-H2 | EC 1.1.99.3
4. rxn04056 | 2-dehydro-D-gluconate:NADP+ 2-oxidoreductase | NADP + 2-Dehydro-D-gluconate <=> NADPH + H+ + 2,5-diketo-D-gluconate | EC 1.1.1.274; dG'0 3.9 +/- 0.4 kcal/mol (openTECR)
5. rxn14063 | 2-dehydro-L-idonate:NADP+ 5-oxidoreductase | NADP + L-Sorbosonate <=> NADPH + H+ + 2,5-diketo-D-gluconate | EC 1.1.1.346; dG'0 3.9 +/- 0.4 kcal/mol (openTECR)
6. rxn22394 | RXN-12108.c | H2O + L-Ascorbate <=> L-Sorbosonate
7. rxn36726 | membrane-bound glucose dehydrogenase | beta-D-Glucose + Ubiquinone-8 => Gluconolactone + Ubiquinol-8 | EC 1.1.5.2
8. rxn36727 | membrane-bound glucose dehydrogenase | beta-D-Glucose + Ubiquinone-9 => Gluconolactone + ubiquinol(9) | EC 1.1.5.2
9. rxn36728 | membrane-bound glucose dehydrogenase | beta-D-Glucose + Ubidecarenone => Gluconolactone + ubiquinol(10) | EC 1.1.5.2
10. rxn47695 | unnamed reaction | D-Glucose [outside] + Ubiquinones [inside] <=> Gluconolactone [outside] + Ubiquinols [inside] | EC 1.1.5.2
11. rxn19452 | dehydrogluconate dehydrogenase | 2-Dehydro-D-gluconate + Acceptor <=> 2,5-diketo-D-gluconate + Donor-H2 | EC 1.1.99.4

Classes: Ascorbate Biosynthesis; Vitamin Biosynthesis; Cofactor, Prosthetic Group, Electron Carrier, and Vitamin Biosynthesis